MNXR178448: RXN0-5344.c

Reaction: L-lysine + CPLX0-7669 = CPLX0-7670
Not balanced or not checked.

The same reaction in each source database:
- ModelSEED rxn28705 (RXN0-5344.c): L-Lysine + CPLX0-7669 = CPLX0-7670
